MNXR167418: reaction in the MetaNetX namespace

Reaction: (9Z)-octadecenoyl-CoA (MNXM1364155) + 1-(5Z,8Z,11Z,14Z-eicosatetraenoyl)-glycerol (MNXM32719) = 1-(5Z,8Z,11Z,14Z)-eicosatetraenoyl-2-(9Z)-octadecenoyl-sn-glycerol (MNXM146765) + CoA (MNXM727276)
Mass and charge balanced.

The same reaction in each source database:
- Rhea 38139: 1-(5Z,8Z,11Z,14Z-eicosatetraenoyl)-glycerol + (9Z)-octadecenoyl-CoA = 1-(5Z,8Z,11Z,14Z-eicosatetraenoyl)-2-(9Z-octadecenoyl)-glycerol + CoA
